The opposite effects of ATP (pro-inflammatory) and ADO (anti-inflammatory) on immune cells (T cells, NK cells, and macrophages)
Inhibition of the Adenosinergic Pathway in Cancer Rejuvenates Innate and Adaptive Immunity. Juliana Hofstätter Azambuja, et al. Int J Mol Sci. 2019 Nov;20(22):5698. PMC6888217, F2

The opposite effects of ATP (pro-inflammatory) and ADO (anti-inflammatory) on immune cells (T cells, NK cells, and macrophages). In (A), ATP in extracellular fluids can be considered as a damage-associated molecular pattern (DAMP), which can trigger an inflammatory response characterized by proliferation, cytotoxicity, and the secretion of pro-inflammatory cytokines, such as interleukin-2 (IL-2), interferon-γ (INF-γ), and interleukin-β (IL-1β) []. In (B), ADO mediates immunosuppressive responses for the protection of tissues adjacent to inflammation from attacks by immune cells. In this case, ADO induces secretion of anti-inflammatory cytokines, such IL-10, and reduces secretion of pro-inflammatory cytokines, such as tumor necrosis factor-α (TNF-α), IL-12, and IL-2 [,,,,].

Text mining of the figure suggests these Homo sapiens genes: ADO, IL10, IL12A, IL12B, IL18, IL2, TNF
